Pathway figure: Mechanism of CHRDL1-MED29-mediated interruption of EMT evolution in OSCC
Paper: CHRDL1 inhibits OSCC metastasis via MAPK signaling-mediated inhibition of MED29. Songkai Huang, et al. Mol Med. 2024;30(NA). PMC11512478, F8
Automatic matches of the figure's words to Homo sapiens gene names (unchecked): CHRDL1, UNK, CDH1, MED29, CDH2

Caption: The mechanism of CHRDL1-MED29-mediated interruption of EMT evolution in OSCC. Low expression of CHRDL1 in OSCC activates the transmembrane expression of the MAPK signaling pathway, which in turn activates the MED29 promoter, promoting the overexpression of MED29. This affects the stability of the complex, ultimately facilitating the occurrence of EMT in OSCC
